Pathway: L-proline biosynthesis
Organism: Xylella fastidiosa (strain 9a5c)

Class: Amino-acid biosynthesis

Sub-pathway: L-glutamate 5-semialdehyde from L-glutamate
Step 1 of 2: Glutamate 5-kinase, gene proB (XF_1004), UniProt Q9PEM4, EC 2.7.2.11
  L-glutamate + ATP = L-glutamyl 5-phosphate + ADP [RHEA:14877]
  Location: Cytoplasm
  Evidence for the pathway: by sequence model
Step 2 of 2: Gamma-glutamyl phosphate reductase, gene proA (XF_1005), UniProt Q9PEM3, EC 1.2.1.41
  L-glutamate 5-semialdehyde + phosphate + NADP(+) = L-glutamyl 5-phosphate + NADPH + H(+) [RHEA:19541]
  Location: Cytoplasm
  Evidence for the pathway: by sequence model
